Organism: Homo sapiens

Regulation collected from pathway and interaction resources:
MAPK1 (Mitogen-activated protein kinase 1) acts on [this gene product] [PhosphoSite; PMID 33420027]
Signalling regulators without a cited paper, each acts on [this gene product]: MAPK3 [PhosphoSite]
hsa-miR-495-3p targets the mRNA of [this gene product] [miRTarBase; PMID 33087165]
Phosphorylation at Ser39 by MAPK3 [PhosphoSite]; MAPK1 [PhosphoSite]
Phosphorylation at Thr381 by MAPK3 [PhosphoSite]; MAPK1 [PhosphoSite]

Intercellular roles and location: intracellular

Target: YTHDF2
Identifier: Q9Y5A9
Protein name: YTH domain-containing family protein 2